Caption: p53 induces several negative regulators of the cell intrinsic Insulin-like growth factor (IGF)-1 receptor signaling pathway as well as systemically acting IGF-BP3, the major antagonistic IGF-1 carrier in the circulation. IGF-1 signaling induces cell proliferation, while reduced IGF-1 signaling is associated with extended lifespan in species ranging from nematode worms to mammals. p53-mediated cellular senescence, in contrast, promotes cellular aging, while senescent cells modify their tissue environment through the senescence associated secretory phenotype (SASP) resulting in cytokine secretion that activates the innate immune system. The innate immune system in turn can act tumor suppressive (blue) by clearing cells that have become senescent as result of oncogene activation or chronic DNA damage. However, SASP might also have tumor promoting consequences on surrounding cells as cytokine signaling and chronic inflammation can promote proliferation of tumor cells. In addition, chronic inflammation is also associated with tissue aging.
Paper: The p53 network: Cellular and systemic DNA damage responses in aging and cancer. H. Christian Reinhardt, et al. Trends Genet. ;28(3):128-136. PMC4120491, F3
Pathway figure: The p53 network: Cellular and systemic DNA damage responses in aging and cancer
